(R)-Benzoin (cpd21461) in ModelSEED biochemistry

formula C14H12O2, charge 0, mass 212.0; SMILES O=C(c1ccccc1)[C@H](O)c1ccccc1; InChIKey ISAOCJYIOMOJEB-CYBMUJFWSA-N

Synonyms: (2R)-2-hydroxy-1,2-diphenylethanone; (R)-(-)-benzoin

KEGG C20228; MetaCyc CPD-13933; ChEBI 51509

Consumed in:
- (R)-Benzoin <=> 2 Benzaldehyde (rxn15009, EC 4.1.2.38)
- NADP + (R)-Benzoin <=> NADPH + H+ + Benzil (rxn16773, EC 1.1.1.321)